Fatty acid beta-oxidation in Escherichia coli (strain ATCC 8739 / DSM 1576 / NBRC 3972 / NCIMB 8545 / WDCM 00012 / Crooks)

Class: Lipid metabolism

Member: Fatty acid oxidation complex subunit alpha, gene fadB (EcolC_4164), UniProt B1IW61, EC 4.2.1.17, 5.1.2.3, 5.3.3.8, 1.1.1.35
  a (3S)-3-hydroxyacyl-CoA + NAD(+) = a 3-oxoacyl-CoA + NADH + H(+) [RHEA:22432]
  a (3S)-3-hydroxyacyl-CoA = a (2E)-enoyl-CoA + H2O [RHEA:16105]
  a 4-saturated-(3S)-3-hydroxyacyl-CoA = a (3E)-enoyl-CoA + H2O [RHEA:20724]
  (3S)-3-hydroxybutanoyl-CoA = (3R)-3-hydroxybutanoyl-CoA [RHEA:21760]
  a (3Z)-enoyl-CoA = a 4-saturated (2E)-enoyl-CoA [RHEA:45900]
  a (3E)-enoyl-CoA = a 4-saturated (2E)-enoyl-CoA [RHEA:45228]
  Evidence for the pathway: by sequence model
Member: 3-ketoacyl-CoA thiolase, gene fadI (EcolC_1311), UniProt B1IXA4, EC 2.3.1.16
  an acyl-CoA + acetyl-CoA = a 3-oxoacyl-CoA + CoA [RHEA:21564]
  Location: Cytoplasm
  Evidence for the pathway: by sequence model
Member: Fatty acid oxidation complex subunit alpha, gene fadJ (EcolC_1312), UniProt B1IXA5, EC 4.2.1.17, 5.1.2.3, 1.1.1.35
  a (3S)-3-hydroxyacyl-CoA = a (2E)-enoyl-CoA + H2O [RHEA:16105]
  a 4-saturated-(3S)-3-hydroxyacyl-CoA = a (3E)-enoyl-CoA + H2O [RHEA:20724]
  a (3S)-3-hydroxyacyl-CoA + NAD(+) = a 3-oxoacyl-CoA + NADH + H(+) [RHEA:22432]
  (3S)-3-hydroxybutanoyl-CoA = (3R)-3-hydroxybutanoyl-CoA [RHEA:21760]
  Location: Cytoplasm
  Evidence for the pathway: by sequence model
